RHEA:15649: carbamate + 2 H(+) = NH4(+) + CO2

Left side:
- carbamate: CHEBI:13941; formula CH2NO2, charge -1; SMILES NC(=O)[O-]
- 2 x H(+) [hydron]: CHEBI:15378; formula H, charge 1; SMILES [H+]
Right side:
- NH4(+) [ammonium]: CHEBI:28938; formula H4N, charge 1; SMILES [NH4+]
- CO2 [carbon dioxide]: CHEBI:16526; formula CO2, charge 0; SMILES O=C=O
Reaction SMILES (left to right): NC(=O)[O-].[H+].[H+]>>[H][N+]([H])([H])[H].O=C=O
Status: approved, chemically balanced.
Cross-references: EcoCyc RXN0-5222; MetaCyc RXN0-5222; KEGG R07316
Comment: This reaction can occur spontaneously. RHEA:15649 part of RHEA:11120 RHEA:15649 part of RHEA:42620 RHEA:15649 part of RHEA:42624 RHEA:15649 part of RHEA:87231

Enzymes curated in Swiss-Prot (65 proteins, 65 organisms):
- Acinetobacter baylyi (strain ATCC 33305 / BD413 / ADP1): rutD, Putative carbamate hydrolase RutD (Q6FFZ9; by sequence model)
- Agrobacterium fabrum (strain C58 / ATCC 33970) (Agrobacterium tumefaciens (strain C58)): rutD, Putative carbamate hydrolase RutD (Q7CWX3; by sequence model)
- Azorhizobium caulinodans (strain ATCC 43989 / DSM 5975 / JCM 20966 / LMG 6465 / NBRC 14845 / NCIMB 13405 / ORS 571): rutD, Putative carbamate hydrolase RutD (A8IAD8; by sequence model)
- Caulobacter segnis (strain ATCC 21756 / DSM 7131 / JCM 7823 / NBRC 15250 / LMG 17158 / TK0059) (Mycoplana segnis): rutD, Putative carbamate hydrolase RutD (D5VGV3; by sequence model)
- Caulobacter sp. (strain K31): rutD, Putative carbamate hydrolase RutD (B0SW62; by sequence model)
- Caulobacter vibrioides (strain ATCC 19089 / CIP 103742 / CB 15) (Caulobacter crescentus): rutD, Putative carbamate hydrolase RutD (Q9A4N3; by sequence model)
- Caulobacter vibrioides (strain NA1000 / CB15N) (Caulobacter crescentus): rutD, Putative carbamate hydrolase RutD (B8H1Q3; by sequence model)
- Cronobacter sakazakii (strain ATCC BAA-894) (Enterobacter sakazakii): rutD, Putative carbamate hydrolase RutD (A7MFY0; by sequence model)
- Cronobacter turicensis (strain DSM 18703 / CCUG 55852 / LMG 23827 / z3032): rutD, Putative carbamate hydrolase RutD (C9Y0S4; by sequence model)
- Enterobacter cloacae subsp. cloacae (strain ATCC 13047 / DSM 30054 / NBRC 13535 / NCTC 10005 / WDCM 00083 / NCDC 279-56): rutD, Putative carbamate hydrolase RutD (D5CE35; by sequence model)
- Enterobacter sp. (strain 638): rutD, Putative carbamate hydrolase RutD (A4W922; by sequence model)
- Escherichia coli (strain 55989 / EAEC): rutD, Putative carbamate hydrolase RutD (B7LFB9; by sequence model)
- Escherichia coli (strain ATCC 33849 / DSM 4235 / NCIMB 12045 / K12 / DH1): rutD, Putative carbamate hydrolase RutD (C9QZ67; by sequence model)
- Escherichia coli (strain ATCC 8739 / DSM 1576 / NBRC 3972 / NCIMB 8545 / WDCM 00012 / Crooks): rutD, Putative carbamate hydrolase RutD (B1IV88; by sequence model)
- Escherichia coli (strain B / BL21-DE3): rutD, Putative carbamate hydrolase RutD (C6EHJ8; by sequence model)
- Escherichia coli (strain B / REL606): rutD, Putative carbamate hydrolase RutD (C6UFC0; by sequence model)
- Escherichia coli (strain K12 / DH10B): rutD, Putative carbamate hydrolase RutD (B1X9D0; by sequence model)
- Escherichia coli (strain K12 / MC4100 / BW2952): rutD, Putative carbamate hydrolase RutD (C4ZQD7; by sequence model)
- Escherichia coli (strain K12): rutD, Putative carbamate hydrolase RutD (P75895; curator inference; PMID:33839153)
- Escherichia coli (strain SE11): rutD, Putative carbamate hydrolase RutD (B6I985; by sequence model)
- Escherichia coli (strain SMS-3-5 / SECEC): rutD, Putative carbamate hydrolase RutD (B1LIZ6; by sequence model)
- Escherichia coli (strain UTI89 / UPEC): rutD, Putative carbamate hydrolase RutD (Q1RDK8; by sequence model)
- Escherichia coli O103:H2 (strain 12009 / EHEC): rutD, Putative carbamate hydrolase RutD (C8U5H1; by sequence model)
- Escherichia coli O111:H- (strain 11128 / EHEC): rutD, Putative carbamate hydrolase RutD (C8UMM5; by sequence model)
- Escherichia coli O127:H6 (strain E2348/69 / EPEC): rutD, Putative carbamate hydrolase RutD (B7UNZ2; by sequence model)
- Escherichia coli O139:H28 (strain E24377A / ETEC): rutD, Putative carbamate hydrolase RutD (A7ZKB4; by sequence model)
- Escherichia coli O150:H5 (strain SE15): rutD, Putative carbamate hydrolase RutD (D2NGI6; by sequence model)
- Escherichia coli O157:H7: rutD, Putative carbamate hydrolase RutD (Q8XAU7; by sequence model)
- Escherichia coli O157:H7 (strain EC4115 / EHEC): rutD, Putative carbamate hydrolase RutD (B5YU51; by sequence model)
- Escherichia coli O157:H7 (strain TW14359 / EHEC): rutD, Putative carbamate hydrolase RutD (C6UPN1; by sequence model)
- Escherichia coli O17:K52:H18 (strain UMN026 / ExPEC): rutD, Putative carbamate hydrolase RutD (B7N3G5; by sequence model)
- Escherichia coli O18:K1:H7 (strain IHE3034 / ExPEC): rutD, Putative carbamate hydrolase RutD (D5CZG9; by sequence model)
- Escherichia coli O1:K1 / APEC: rutD, Putative carbamate hydrolase RutD (A1A9R4; by sequence model)
- Escherichia coli O26:H11 (strain 11368 / EHEC): rutD, Putative carbamate hydrolase RutD (C8TNB9; by sequence model)
- Escherichia coli O44:H18 (strain 042 / EAEC): rutD, Putative carbamate hydrolase RutD (D3H122; by sequence model)
- Escherichia coli O45:K1 (strain S88 / ExPEC): rutD, Putative carbamate hydrolase RutD (B7MIF6; by sequence model)
- Escherichia coli O55:H7 (strain CB9615 / EPEC): rutD, Putative carbamate hydrolase RutD (D3QPK2; by sequence model)
- Escherichia coli O6:H1 (strain CFT073 / ATCC 700928 / UPEC): rutD, Putative carbamate hydrolase RutD (Q8FJ43; by sequence model)
- Escherichia coli O6:K15:H31 (strain 536 / UPEC): rutD, Putative carbamate hydrolase RutD (Q0TJ58; by sequence model)
- Escherichia coli O7:K1 (strain IAI39 / ExPEC): rutD, Putative carbamate hydrolase RutD (B7NLB7; by sequence model)
- Escherichia coli O8 (strain IAI1): rutD, Putative carbamate hydrolase RutD (B7M8Z4; by sequence model)
- Escherichia coli O81 (strain ED1a): rutD, Putative carbamate hydrolase RutD (B7MTF2; by sequence model)
- Escherichia coli O9:H4 (strain HS): rutD, Putative carbamate hydrolase RutD (A7ZYW4; by sequence model)
- Klebsiella pneumoniae subsp. pneumoniae (strain ATCC 700721 / MGH 78578): rutD, Putative carbamate hydrolase RutD (A6T799; by sequence model)
- Klebsiella variicola (strain 342) (Klebsiella pneumoniae): rutD, Putative carbamate hydrolase RutD (B5XXN3; by sequence model)
- Klebsiella variicola (strain At-22): rutD, Putative carbamate hydrolase RutD (D3RKL3; by sequence model)
- Methylobacterium radiotolerans (strain ATCC 27329 / DSM 1819 / JCM 2831 / NBRC 15690 / NCIMB 10815 / 0-1): rutD, Putative carbamate hydrolase RutD (B1M5I5; by sequence model)
- Methylorubrum extorquens (strain ATCC 14718 / DSM 1338 / JCM 2805 / NCIMB 9133 / AM1) (Methylobacterium extorquens): rutD, Putative carbamate hydrolase RutD (C5B0U6; by sequence model)
- Methylorubrum extorquens (strain CM4 / NCIMB 13688) (Methylobacterium extorquens): rutD, Putative carbamate hydrolase RutD (B7KWT4; by sequence model)
- Methylorubrum extorquens (strain DSM 6343 / CIP 106787 / DM4) (Methylobacterium extorquens): rutD, Putative carbamate hydrolase RutD (C7CM33; by sequence model)
- Methylorubrum extorquens (strain PA1) (Methylobacterium extorquens): rutD, Putative carbamate hydrolase RutD (A9W3H8; by sequence model)
- Methylorubrum populi (strain ATCC BAA-705 / NCIMB 13946 / BJ001) (Methylobacterium populi): rutD, Putative carbamate hydrolase RutD (B1ZB18; by sequence model)
- Pantoea ananatis (strain LMG 20103): rutD, Putative carbamate hydrolase RutD (D4GEU7; by sequence model)
- Pseudomonas savastanoi pv. phaseolicola (strain 1448A / Race 6) (Pseudomonas syringae pv. phaseolicola (strain 1448A / Race 6)): rutD, Putative carbamate hydrolase RutD (Q48MQ7; by sequence model)
- Pseudomonas syringae pv. syringae (strain B728a): rutD, Putative carbamate hydrolase RutD (Q4ZXS0; by sequence model)
- Rhizobium rhizogenes (strain K84 / ATCC BAA-868) (Agrobacterium radiobacter): rutD, Putative carbamate hydrolase RutD (B9JLT6; by sequence model)
- Serratia proteamaculans (strain 568): rutD, Putative carbamate hydrolase RutD (A8GCT3; by sequence model)
- Shigella dysenteriae serotype 1 (strain Sd197): rutD, Putative carbamate hydrolase RutD (Q32HQ2; by sequence model)
- Shigella flexneri: rutD, Putative carbamate hydrolase RutD (Q83LK8; by sequence model)
- Shigella flexneri serotype 5b (strain 8401): rutD, Putative carbamate hydrolase RutD (Q0T625; by sequence model)
- Shigella flexneri serotype X (strain 2002017): rutD, Putative carbamate hydrolase RutD (D2AC40; by sequence model)
- Shigella sonnei (strain Ss046): rutD, Putative carbamate hydrolase RutD (Q3Z3A4; by sequence model)
- Stutzerimonas stutzeri (strain A1501) (Pseudomonas stutzeri): rutD, Putative carbamate hydrolase RutD (A4VQH7; by sequence model)
- Variovorax paradoxus (strain S110): rutD, Putative carbamate hydrolase RutD (C5CN82; by sequence model)
- Yersinia enterocolitica serotype O:8 / biotype 1B (strain NCTC 13174 / 8081): rutD, Putative carbamate hydrolase RutD (A1JMX1; by sequence model)

Literature: PMID:7768821, PMID:7947823, PMID:20400551, PMID:10801492
